Phosphorylated mitogen-activated protein kinase SLT2/MPK1 (Mitogen-activated protein kinase SLT2/MPK1, SLT2, UniProt Q00772)

Organism: Saccharomyces cerevisiae S288C
Modifications: Phosphate on SLT2
EC: 2.7.11.24

Function
Serine/threonine protein kinase involved in a signal transduction pathway that plays a role in yeast cell morphogenesis and cell growth. This pathway seems to start by SMP3; then involve the kinase PKC1 that may act the BCK1 kinase that then phosphorylates MKK1 and MKK2 which themselves phosphorylate the SLT2/MPK1 kinase which itself then phosphorylates and activates the transcription factor RLM1. Directly phosphorylates BCY1 upon TOR complex 1 (TORC1) inhibition. - UniProt

Regulation
MAP kinase kinase MKK1/SSP32 activates (+) Phosphorylated mitogen-activated protein kinase SLT2/MPK1
MAP kinase kinase MKK2/SSP33 activates (+) Phosphorylated mitogen-activated protein kinase SLT2/MPK1